Reaction: H2O + o-Nitrophenyl-beta-D-glucopyranoside <-> beta-D-Glucose + o-Nitrophenol (SABIO-RK)

Arabidopsis thaliana: beta-glucosidase (EC 3.2.1.21), BGLU45 (O80689). Source: Arabidopsis thaliana beta-Glucosidases BGLU45 and BGLU46 hydrolyse monolignol glucosides (PMID 16814332).
  - o-Nitrophenyl-beta-D-glucopyranoside + H2O => beta-D-Glucose + o-Nitrophenol; tissue shoot
Arabidopsis thaliana: beta-glucosidase (EC 3.2.1.21), BGLU46 (O80690). Source: Arabidopsis thaliana beta-Glucosidases BGLU45 and BGLU46 hydrolyse monolignol glucosides (PMID 16814332).
  - H2O + o-Nitrophenyl-beta-D-glucopyranoside => beta-D-Glucose + o-Nitrophenol; tissue shoot
Escherichia coli: beta-galactosidase (EC 3.2.1.23), lacZ (P00722). Source: A study of the relationships of interactions between Asp-201, Na+ or K+, and galactosyl C6 hydroxyl and their effects on binding and reactivity of beta-galactosidase (PMID 15060622).
  - o-Nitrophenyl-beta-D-glucopyranoside + H2O => beta-D-Glucose + o-Nitrophenol; recombinant; pH 7, 25 °C; Km(o-Nitrophenyl-beta-D-glucopyranoside) 0.00082 ± 0.00035 M, Vmax 0.00205 ± 0.0001333 katal g^-1
Oryza sativa: beta-glucosidase (EC 3.2.1.21), BGLU7 (Q75I93). Source: Beta-glucosidase, exo-beta-glucanase and pyridoxine transglucosylase activities of rice BGlu1 (PMID 14692878).
  - o-Nitrophenyl-beta-D-glucopyranoside + H2O => o-Nitrophenol + beta-D-Glucose; rate law Michaelis-Menten; recombinant; pH 5, 30 °C; kcat/Km(o-Nitrophenyl-beta-D-glucopyranoside) 3.76e+04 ± 900 M^-1 s^-1, Km(o-Nitrophenyl-beta-D-glucopyranoside) 0.00043 ± 2e-05 M, kcat 15.95 ± 0.18 s^-1
Pyrococcus furiosus: beta-glucosidase (EC 3.2.1.21), celB (Q51723). Source: Activity of hyperthermophilic glycosynthases is significantly enhanced at acidic pH (PMID 12859194).
  - o-Nitrophenyl-beta-D-glucopyranoside + H2O => o-Nitrophenol + beta-D-Glucose; recombinant; pH 6.5, 65 °C; kcat 1797 ± 90.2 s^-1, Km(o-Nitrophenyl-beta-D-glucopyranoside) 0.00028 ± 6e-05 M, concentration(unknown compound) 0.0005 to 0.02 mg/ml, kcat/Km(o-Nitrophenyl-beta-D-glucopyranoside) 6.48e+06 M^-1 s^-1, concentration(o-Nitrophenyl-beta-D-glucopyranoside) 2e-05 to 0.02 M
  - o-Nitrophenyl-beta-D-glucopyranoside + H2O => beta-D-Glucose + o-Nitrophenol; recombinant; pH 6.5, 65 °C; concentration(o-Nitrophenyl-beta-D-glucopyranoside) 2e-05 to 0.02 M, concentration(unknown compound) 0.0005 to 0.02 mg/ml, kcat/Km(o-Nitrophenyl-beta-D-glucopyranoside) 5.351e+06 M^-1 s^-1, kcat 1189 ± 94.1 s^-1, Km(o-Nitrophenyl-beta-D-glucopyranoside) 0.00022 ± 8e-05 M, concentration(Formate) 2 M
  - H2O + o-Nitrophenyl-beta-D-glucopyranoside => o-Nitrophenol + beta-D-Glucose
  - o-Nitrophenyl-beta-D-glucopyranoside + H2O => beta-D-Glucose + o-Nitrophenol
  - H2O + o-Nitrophenyl-beta-D-glucopyranoside => beta-D-Glucose + o-Nitrophenol
Sorghum bicolor: beta-glucosidase (EC 3.2.1.21), Q41290. Source: Mutational and structural analysis of aglycone specificity in maize and sorghum beta-glucosidases (PMID 12684498).
  - H2O + o-Nitrophenyl-beta-D-glucopyranoside => beta-D-Glucose + o-Nitrophenol; recombinant; pH 5.8, 37 °C; concentration(o-Nitrophenyl-beta-D-glucopyranoside) 7.8e-05 to 0.025 M, concentration(unknown compound) 0.001 to 0.004 mg/ml, kcat 13.8 ± 3.1 s^-1, Km(o-Nitrophenyl-beta-D-glucopyranoside) 0.00383 ± 0.00041 M
  - H2O + o-Nitrophenyl-beta-D-glucopyranoside => o-Nitrophenol + beta-D-Glucose
  - o-Nitrophenyl-beta-D-glucopyranoside + H2O => beta-D-Glucose + o-Nitrophenol
  - o-Nitrophenyl-beta-D-glucopyranoside + H2O => o-Nitrophenol + beta-D-Glucose
Sulfolobus solfataricus: beta-glucosidase (EC 3.2.1.21). Source: Activity of hyperthermophilic glycosynthases is significantly enhanced at acidic pH (PMID 12859194).
  - H2O + o-Nitrophenyl-beta-D-glucopyranoside => beta-D-Glucose + o-Nitrophenol; recombinant; pH 6.5, 65 °C; concentration(unknown compound) 0.0005 to 0.02 mg/ml, concentration(Formate) 2 M, concentration(o-Nitrophenyl-beta-D-glucopyranoside) 2e-05 to 0.02 M, Km(o-Nitrophenyl-beta-D-glucopyranoside) 0.0005 ± 7e-05 M, kcat/Km(o-Nitrophenyl-beta-D-glucopyranoside) 8.5e+05 M^-1 s^-1, kcat 425 ± 11 s^-1
  - o-Nitrophenyl-beta-D-glucopyranoside + H2O => beta-D-Glucose + o-Nitrophenol; recombinant; pH 6.5, 65 °C; kcat 538 ± 11 s^-1, concentration(o-Nitrophenyl-beta-D-glucopyranoside) 2e-05 to 0.02 M, kcat/Km(o-Nitrophenyl-beta-D-glucopyranoside) 5.33e+05 M^-1 s^-1, Km(o-Nitrophenyl-beta-D-glucopyranoside) 0.00101 ± 0.00024 M, concentration(unknown compound) 0.0005 to 0.02 mg/ml
  - o-Nitrophenyl-beta-D-glucopyranoside + H2O => o-Nitrophenol + beta-D-Glucose
  - o-Nitrophenyl-beta-D-glucopyranoside + H2O => beta-D-Glucose + o-Nitrophenol
  - H2O + o-Nitrophenyl-beta-D-glucopyranoside => beta-D-Glucose + o-Nitrophenol
Thermosphaera aggregans: beta-glucosidase (EC 3.2.1.21). Source: Activity of hyperthermophilic glycosynthases is significantly enhanced at acidic pH (PMID 12859194).
  - H2O + o-Nitrophenyl-beta-D-glucopyranoside => o-Nitrophenol + beta-D-Glucose; recombinant; pH 6.5, 65 °C; concentration(o-Nitrophenyl-beta-D-glucopyranoside) 2e-05 to 0.02 M, kcat 309 ± 18.5 s^-1, concentration(unknown compound) 0.0005 to 0.02 mg/ml, kcat/Km(o-Nitrophenyl-beta-D-glucopyranoside) 1.576e+06 M^-1 s^-1, Km(o-Nitrophenyl-beta-D-glucopyranoside) 0.0002 ± 6e-05 M
  - H2O + o-Nitrophenyl-beta-D-glucopyranoside => o-Nitrophenol + beta-D-Glucose; recombinant; pH 6.5, 65 °C; kcat/Km(o-Nitrophenyl-beta-D-glucopyranoside) 1.165e+06 M^-1 s^-1, Km(o-Nitrophenyl-beta-D-glucopyranoside) 0.00038 ± 7e-05 M, concentration(unknown compound) 0.0005 to 0.02 mg/ml, kcat 439.8 ± 16.4 s^-1, concentration(Formate) 2 M, concentration(o-Nitrophenyl-beta-D-glucopyranoside) 2e-05 to 0.02 M
  - H2O + o-Nitrophenyl-beta-D-glucopyranoside => beta-D-Glucose + o-Nitrophenol
  - o-Nitrophenyl-beta-D-glucopyranoside + H2O => beta-D-Glucose + o-Nitrophenol
  - o-Nitrophenyl-beta-D-glucopyranoside + H2O => o-Nitrophenol + beta-D-Glucose
Zea mays: beta-glucosidase (EC 3.2.1.21), GLU1 (P49235). Source: Expression of soluble and catalytically active plant (monocot) beta-glucosidases in E. coli (PMID 10099619).
  - o-Nitrophenyl-beta-D-glucopyranoside + H2O => beta-D-Glucose + o-Nitrophenol; recombinant; pH 5.8, 22 °C; Km(o-Nitrophenyl-beta-D-glucopyranoside) 0.00142 ± 1e-05 M, concentration(o-Nitrophenyl-beta-D-glucopyranoside) 0 to 0.05 M, Vmax 0.07853 ± 0.0002778 mol s^-1 g^-1
  - H2O + o-Nitrophenyl-beta-D-glucopyranoside => beta-D-Glucose + o-Nitrophenol; tissue seedling; pH 5.8, 22 °C; Vmax 0.08014 ± 0.0003611 mol s^-1 g^-1, concentration(o-Nitrophenyl-beta-D-glucopyranoside) 0 to 0.05 M, Km(o-Nitrophenyl-beta-D-glucopyranoside) 0.00134 ± 7e-05 M
Zea mays: beta-glucosidase (EC 3.2.1.21), GLU1 (P49235). Source: The aglycone specificity-determining sites are different in 2, 4-dihydroxy-7-methoxy-1,4-benzoxazin-3-one (DIMBOA)-glucosidase (Maize beta -glucosidase) and dhurrinase (Sorghum beta -glucosidase) (PMID 10748038).
  - o-Nitrophenyl-beta-D-glucopyranoside + H2O => beta-D-Glucose + o-Nitrophenol; recombinant; pH 5.8, 25 °C; Km(o-Nitrophenyl-beta-D-glucopyranoside) 0.0013 ± 8e-05 M, kcat 19.83 ± 0.36 s^-1, concentration(o-Nitrophenyl-beta-D-glucopyranoside) 9.8e-05 to 0.01666 M, kcat/Km(o-Nitrophenyl-beta-D-glucopyranoside) 1.525e+04 M^-1 s^-1
  - H2O + o-Nitrophenyl-beta-D-glucopyranoside => o-Nitrophenol + beta-D-Glucose
  - H2O + o-Nitrophenyl-beta-D-glucopyranoside => beta-D-Glucose + o-Nitrophenol
  - o-Nitrophenyl-beta-D-glucopyranoside + H2O => beta-D-Glucose + o-Nitrophenol
Zea mays: beta-glucosidase (EC 3.2.1.21), GLU1 (P49235). Source: Insights into the functional architecture of the catalytic center of a maize beta-glucosidase Zm-p60.1 (PMID 11706179).
  - H2O + o-Nitrophenyl-beta-D-glucopyranoside => o-Nitrophenol + beta-D-Glucose; tissue coleoptile; recombinant; pH 5.5, 30 °C; kcat 28 ± 0.8 s^-1, Km(o-Nitrophenyl-beta-D-glucopyranoside) 0.00064 ± 8e-05 M
  - H2O + o-Nitrophenyl-beta-D-glucopyranoside => beta-D-Glucose + o-Nitrophenol; tissue coleoptile
  - H2O + o-Nitrophenyl-beta-D-glucopyranoside => o-Nitrophenol + beta-D-Glucose; tissue coleoptile
  - o-Nitrophenyl-beta-D-glucopyranoside + H2O => beta-D-Glucose + o-Nitrophenol; tissue coleoptile
Zea mays: beta-glucosidase (EC 3.2.1.21), GLU1 (P49235). Source: Mutational and structural analysis of aglycone specificity in maize and sorghum beta-glucosidases (PMID 12684498).
  - H2O + o-Nitrophenyl-beta-D-glucopyranoside => beta-D-Glucose + o-Nitrophenol; recombinant; pH 5.8, 37 °C; Km(o-Nitrophenyl-beta-D-glucopyranoside) 0.00165 ± 0.00012 M, concentration(o-Nitrophenyl-beta-D-glucopyranoside) 7.8e-05 to 0.025 M, concentration(unknown compound) 0.001 to 0.004 mg/ml, kcat 121.5 ± 5.2 s^-1
  - H2O + o-Nitrophenyl-beta-D-glucopyranoside => o-Nitrophenol + beta-D-Glucose
  - o-Nitrophenyl-beta-D-glucopyranoside + H2O => o-Nitrophenol + beta-D-Glucose
  - H2O + o-Nitrophenyl-beta-D-glucopyranoside => beta-D-Glucose + o-Nitrophenol
  - o-Nitrophenyl-beta-D-glucopyranoside + H2O => beta-D-Glucose + o-Nitrophenol
Zea mays: beta-glucosidase (EC 3.2.1.21), GLU2 (Q41761). Source: Expression of soluble and catalytically active plant (monocot) beta-glucosidases in E. coli (PMID 10099619).
  - H2O + o-Nitrophenyl-beta-D-glucopyranoside => beta-D-Glucose + o-Nitrophenol; recombinant; pH 5.8, 22 °C; Km(o-Nitrophenyl-beta-D-glucopyranoside) 0.00125 ± 5e-05 M, concentration(o-Nitrophenyl-beta-D-glucopyranoside) 0 to 0.05 M, Vmax 0.04675 ± 0.0005 mol s^-1 g^-1
  - o-Nitrophenyl-beta-D-glucopyranoside + H2O => beta-D-Glucose + o-Nitrophenol; tissue seedling; pH 5.8, 22 °C; Km(o-Nitrophenyl-beta-D-glucopyranoside) 0.00132 ± 5e-05 M, concentration(o-Nitrophenyl-beta-D-glucopyranoside) 0 to 0.05 M